MNXR164215: reaction in the MetaNetX namespace

Reaction: hnu + ground state fungal oxyluciferin = excited state fungal oxyluciferin
Not balanced or not checked.
Compounds:
- hnu (MNXM517; chebi:30212)
- ground state fungal oxyluciferin (MNXM818712; metacycM:CPD-20618), C12H9O6, charge -1, SMILES O=C(/C=C/C1=CC=C(O)C(O)=C1)/C=C(/O)C(=O)[O-]
- excited state fungal oxyluciferin (MNXM741981; metacycM:CPD-20573), C12H9O6, charge -1, SMILES O=C(/C=C/C1=CC=C(O)C(O)=C1)/C=C(/O)C(=O)[O-]

The same reaction in each source database:
- MetaCyc RXN-19127: excited state fungal oxyluciferin => ground state fungal oxyluciferin + hν
